# Pyrimidine salvage

Organism: Bacteria and Archaea
Source: COG database 2024

Orthologous groups:
- Upp: Uracil phosphoribosyltransferase (COG0035; category nucleotide transport and metabolism; PDB 2EHJ)
- NrdB: Ribonucleotide reductase beta subunit, ferritin-like domain (COG0208; category nucleotide transport and metabolism; PDB 1AV8)
- NrdA: Ribonucleotide reductase alpha subunit (COG0209; category nucleotide transport and metabolism; PDB 1R1R)
- DeoA: Thymidine phosphorylase (COG0213; category nucleotide transport and metabolism; PDB 1AZY)
- Cdd: Cytidine deaminase (COG0295; category nucleotide transport and metabolism; PDB 1AF2)
- SsnA: Cytosine/adenosine deaminase or related metal-dependent hydrolase (COG0402; category nucleotide transport and metabolism, general function prediction only; PDB 3O7U)
- Udk: Uridine kinase (COG0572; category nucleotide transport and metabolism; PDB 5B3F)
- Tdk: Thymidine kinase (COG1435; category nucleotide transport and metabolism; PDB 1W4R)
- URH1: Inosine-uridine nucleoside N-ribohydrolase (COG1957; category nucleotide transport and metabolism; PDB 1EZR)
- PyrR: Pyrimidine operon attenuation protein PyrR/uracil phosphoribosyltransferase (COG2065; category nucleotide transport and metabolism; PDB 1A3C)
- Udp: Uridine phosphorylase (COG2820; category nucleotide transport and metabolism; PDB 1K3F)
